Inward rectifying potassium channel complex, Kir6.2-SUR2B
Organism: Homo sapiens
Complex Portal accession: CPX-199
Also called: ATP-sensitive potassium channel complex, Kir6.2-SUR2A; KCNJ11-SUR2A complex; K[ATP] channel complex; Sulfonylurea receptor 2, Kir6.2 complex
Assembly: Heterooctamer

Weak inwards rectifying plasma membrane channel complex that facilitated the influx of potassium ions in an ATP- and MgADP-dependent manner and results in membrane hyperpolarisation and shortened action potentials. Activated by binding of MgADP or MgATP to the nucleotide binding domains (NBD) of the ABCC9/SUR2A subunit as well as extracellular K+ binding to the KCNJ11/Kir6.2 subunit. If MgATP binds it must first get hydrolised by the ATP hydrolysis activity of the NBD which also generates PtdIns(4,5)P2 from phosphatidylinositol. Channel activation possibly driven by conformational changes resulting from MgADP binding to SUR subunits and reducing ATP affinity to Kir6.2. Inhibited by intracellular ATP or ADP, Mg2+ and polyamines that bind to the Kir6.2 subunits. ATP/ADP probably changes the conformation of Kir6.2 while Mg2+ and polyamines physically block the flow of K+ through the channel pore. Also inhibited by exogenous sulfonylureas by binding to intracellular loops (possibly by displacing MgADP from NBDs). As ATP is a weak inhibitor Kir6.2 channels can open spontaneously and are classified as constitutively active ion channels. In the absence of ATP (but presence of MgATP), cardiac channels exhibit spontaneous bursts of rapid openings and closings (fast kinetics), which are separated by long closed intervals (slow kinetics). Conversely, ATP destabilizes channel open state and stabilizes its closed states by increasing the speed of gating. Found predominantly in cardiac smooth muscle, skeletal muscle smooth muscle, neurons and ovaries. Gating of the atrial K+ channel is mechanosensitive, and mechanical pressure applied to a cardiac cell leads to an increase in their activity.

Properties: The four Kir6.2/KCNJ11 subunits form the K+ channel with the ABCC9/SUR2A subunits attached round the outside of the channel by interaction of their respective N- and C-terminal cytoplasmic loops. These form a beta sheet that acts as a gating regulator. There are three different SUR subunits, SUR1 (ABCC8), SUR2A and SUR2B (ABCC9 isoforms 1 and 2). SUR1 channels are approximately 4-fold more ATP-sensitive than SUR2 channels.

Gene Ontology: potassium ion import across plasma membrane (GO:1990573); ATP binding (GO:0005524); potassium channel activity (GO:0005267); polyamine binding (GO:0019808); ATP-sensitive potassium channel complex (GO:0008282); ADP binding (GO:0043531); potassium ion binding (GO:0030955)

Components:
- ABCC9 (ATP-binding cassette sub-family C member 9, UniProt O60706-2), 4 copies
- KCNJ11 (ATP-sensitive inward rectifier potassium channel 11, UniProt Q14654), 4 copies

Ligands: MgATP (CHEBI:30617); ATP (CHEBI:15422); ADP (CHEBI:16761); MgADP (CHEBI:87194)
Disease: Dilated cardiomyopathy [EFO:0000407]: Decreased function of the heart associated with cardiac enlargement and congestive heart failure.; Ischemic preconditioning (= transient ischemic attack) [EFO:0003764]: Brief episodes of ischemia resulting in subsequent protection of the myocardium against later, more severe ischemic insult.; Ventricular arrhythmia (= ventricular fibrillation) [EFO:0004287]: A potentially lethal cardiac arrhythmia that is characterized by uncoordinated extremely rapid firing of electrical impulses (400-600/min) in heart venticles. Such asynchronous ventricular quivering or fibrillation prevents any effective cardiac output and results in unconsciousness (syncope). One of the major electrocardiographic patterns seen with cardiac arrest.; Sudden cardiac arrest [EFO:0004278]: Unexpected, rapid natural death due to cardiovascular collapse within one hour of initial symptoms. It is usually caused by the worsening of existing heart diseases.; Heart failure [EFO:0003144]; Prinzmetal angina (= coronary artery, = vessel spasms) [EFO:1000013]: Potentially caused by mutations in smooth muscle K[ATP] channel. A syndrome typically consisting of angina (cardiac chest pain) at rest that occurs in cycles. It is caused by vasospasm, a narrowing of the coronary arteries caused by contraction of the smooth muscle tissue in the vessel walls rather than directly by atherosclerosis (buildup of fatty plaque and hardening of the arteries).; Familial atrial fibrillation [MONDO:0018054]: A familial form of atrial fibrillation, a common sustained cardiac rhythm disturbance. Atrial fibrillation is characterized by disorganized atrial electrical activity and ineffective atrial contraction promoting blood stasis in the atria and reduces ventricular filling. It can result in palpitations, syncope, thromboembolic stroke, and congestive heart failure.; Hypertrichotic osteochondrodysplasia, Cantu type [MONDO:0009406]: Cantu syndrome is a rare disorder characterized by congenital hypertrichosis, osteochondrodysplasia, cardiomegaly, and dysmorphism.
Reactome: R-HSA-5678267
ChEMBL targets: CHEMBL2095198
Evidence: biological system reconstruction evidence based on homology evidence used in manual assertion (ECO:0005610)
References: PMID 25236767, PMID 9382894, PMID 18079561, PMID 20086079